# Microtubule-associated serine/threonine-protein kinase 4 (gene MAST4, UniProt O15021, HMDBP08757, locus 5q12.3)

Organism: Homo sapiens
EC: 2.7.11.1
Location: Cytoplasm (Potential)
General function: Involved in protein serine/threonine kinase activity
Specific function: ATP + a protein = ADP + a phosphoprotein
Domains: PDZ (PF00595), Pkinase (PF00069), DUF1908 (PF08926)

## Associated metabolites
Magnesium; Adenosine triphosphate

## Gene Ontology
Function: atp binding; protein serine/threonine kinase activity; protein kinase activity; protein binding; magnesium ion binding; ion binding; adenyl ribonucleotide binding; adenyl nucleotide binding; purine nucleoside binding; nucleoside binding; kinase activity; transferase activity, transferring phosphorus-containing groups; transferase activity; catalytic activity; binding; metal ion binding; cation binding
Process: cellular metabolic process; phosphorus metabolic process; phosphate metabolic process; phosphorylation; metabolic process; protein amino acid phosphorylation

## References
PMID 14702039, PMID 15489334, PMID 19690332, PMID 17924679, PMID 18187866, PMID 17525332, PMID 15372022, PMID 17344846, PMID 9205841, PMID 17086981